ELF1: innate immunity interactions
Curated in InnateDB. Organism: Homo sapiens.

CD68 interacts with ELF1 (transcriptional regulation; CD68 dna). electrophoretic mobility supershift assay, monocyte, peripheral blood, PMID 12676954; chromatin immunoprecipitation assays, monocyte, peripheral blood, PMID 12676954
Complex of 3 interactors (physical association). anti tag coimmunoprecipitation, PMID 7648395
Complex of 3 interactors (physical association; IL2RA dna). electrophoretic mobility supershift assay, T cell, peripheral blood mononuclear cell, PMID 7862168
ELF1 interacts with CYBB (physical association; CYBB dna). affinity chromatography technology, myeloblast, promyelocytic leukemia cell line, PMID 15618156; chromatin immunoprecipitation assays, myeloblast, promyelocytic leukemia cell line, PMID 15618156
ELF1 interacts with FCAR (physical association; FCAR dna). unspecified method, PMID 12594283; electrophoretic mobility supershift assay, monocyte, histiocytic lymphoma cell, PMID 15928042
ELF1 interacts with FCER1G (physical association; FCER1G dna). unspecified method, PMID 17878388; electrophoretic mobility supershift assay, T cell, T-lymphocyte cell line, PMID 18378679; chromatin immunoprecipitation assay, T cell, T-lymphocyte cell line, PMID 18378679
ELF1 interacts with FES (physical association; FES dna). unspecified method, PMID 8657143; electrophoretic mobility supershift assay, monocyte, histiocytic lymphoma cell, PMID 8657143
ELF1 interacts with FOSB (physical association). anti bait coimmunoprecipitation, T cell, peripheral blood mononuclear cell, PMID 7648395
ELF1 interacts with FOSL1 (physical association). anti bait coimmunoprecipitation, T cell, peripheral blood mononuclear cell, PMID 7648395
ELF1 interacts with FOSL2 (physical association). anti bait coimmunoprecipitation, T cell, peripheral blood mononuclear cell, PMID 7648395
ELF1 interacts with JUN (physical association). anti bait coimmunoprecipitation, T cell, peripheral blood mononuclear cell, PMID 7648395
ELF1 interacts with JUNB (physical association). anti bait coimmunoprecipitation, T cell, peripheral blood mononuclear cell, PMID 7648395
ELF1 interacts with JUND (physical association). anti bait coimmunoprecipitation, T cell, peripheral blood mononuclear cell, PMID 7648395
ELF1 interacts with LYN (physical association). electrophoretic mobility shift assay, PMID 11108721; unspecified method, PMID 8756667
ELF1 physically interacts with Emr1 (physical interaction; Emr1 dna). electrophoretic mobility shift assay, PMID 15533720
ELF1 physically interacts with HMGA1 (physical interaction). affinity chromatography technology, PMID 7862168; pull down, PMID 7862168
ELF1 physically interacts with Jun (physical interaction). anti tag coimmunoprecipitation, PMID 7648395
ELF1 physically interacts with Junb (physical interaction). anti tag coimmunoprecipitation, PMID 7648395
ELF1 physically interacts with Jund (physical interaction). anti tag coimmunoprecipitation, PMID 7648395
ELF1 physically interacts with NFATC2 (physical interaction). pull down, PMID 9094628
ELF1 physically interacts with REL (physical interaction). affinity chromatography technology, T cell, T-lymphocyte, PMID 7862168; coimmunoprecipitation, T cell, T-lymphocyte cell line, PMID 7862168; pull down, PMID 9094628; pull down, PMID 7862168
FOS interacts with ELF1 (physical association). anti bait coimmunoprecipitation, T cell, peripheral blood mononuclear cell, PMID 7648395
NFATC1 physically interacts with ELF1 (physical interaction). pull down, PMID 9094628
NFKB1 physically interacts with ELF1 (physical interaction). affinity chromatography technology, T cell, T-lymphocyte, PMID 7862168; pull down, PMID 9094628; pull down, PMID 7862168
TOLLIP interacts with ELF1 (transcriptional regulation; TOLLIP dna). electrophoretic mobility supershift assay, monocyte, peripheral blood, PMID 21867680